# NET1
Type: protein
Organism: Homo sapiens
Identifier: Q7Z628
Protein name: Neuroepithelial cell-transforming gene 1 protein

Curated causal relations that act on it:
- PAK1 (Serine/threonine-protein kinase PAK 1) down-regulates the activity of NET1 by phosphorylation at Ser152 (PTPAKRRsSALWSEM), Ser539 (LTAQRRAsTVSSVTQ).
  Evidence (PMID 15684429; in vitro): In this work we show that the Rac/Cdc42hs-regulated protein kinase PAK1 down-regulates the activity of the RhoA-specific guanine nucleotide exchange factor NET1. Specifically, PAK1 phosphorylates NET1 on three sites in vitro: serines 152, 153, and 538. Replacement of serines 152 and 153 with glutamate residues down-regulates the activity of NET1 as an exchange factor in vitro and its ability to stimulate actin stress fiber formation in cells. Using a phospho-specific antibody that recognizes NET1 phosphorylated on serine 152, we show that PAK1 phosphorylates NET1 on this site in cells and that Rac1 stimulates serine 152 phosphorylation in a PAK1-dependent manner.